Glycan: GP1c
KEGG glycan G00122
Also called: (Gal)2 (GalNAc)1 (Glc)1 (Neu5Ac)5 (Cer)1

Properties:
* Mass: 2145.9 (Cer)
* Composition: (Gal)2 (GalNAc)1 (Glc)1 (Neu5Ac)5 (Cer)1

Pathways:
* Glycosphingolipid biosynthesis - ganglio series (map00604)
* Metabolic pathways (map01100)

Classification:
* Lipids > SP  Sphingolipids > SP06 Acidic glycosphingolipids > SP0601 Gangliosides
